Left side:
- a neolactoside nLc4Cer [β-D-Gal-(1→4)-β-D-GlcNAc-(1→3)-β-D-Gal-(1→4)-β-D-Glc-(1↔1')-Cer]: CHEBI:90376; formula C30H50N2O23R2, charge 0; SMILES *C(=O)N[C@@H](CO[C@@H]1O[C@H](CO)[C@@H](O[C@@H]2O[C@H](CO)[C@H](O)[C@H](O[C@@H]3O[C@H](CO)[C@@H](O[C@@H]4O[C@H](CO)[C@H](O)[C@H](O)[C@H]4O)[C@H](O)[C@H]3NC(C)=O)[C@H]2O)[C@H](O)[C@H]1O)[C@@H](*)O
- GDP-beta-L-fucose [GDP-β-L-fucose(2−)]: CHEBI:57273; formula C16H23N5O15P2, charge -2; SMILES C[C@@H]1O[C@H](OP(=O)([O-])OP(=O)([O-])OC[C@H]2O[C@@H](n3cnc4c(=O)[nH]c(N)nc43)[C@H](O)[C@@H]2O)[C@@H](O)[C@H](O)[C@@H]1O
Right side:
- a neolactoside III(3)-alpha-Fuc-nLc4Cer [β-D-Gal-(1→4)-[α-L-Fuc-(1→3)]-β-D-GlcNAc-(1→3)-β-D-Gal-(1→4)-β-D-Glc-Cer]: CHEBI:90379; formula C36H60N2O27R2, charge 0; SMILES *C(=O)N[C@@H](CO[C@@H]1O[C@H](CO)[C@@H](O[C@@H]2O[C@H](CO)[C@H](O)[C@H](O[C@@H]3O[C@H](CO)[C@@H](O[C@@H]4O[C@H](CO)[C@H](O)[C@H](O)[C@H]4O)[C@H](O[C@@H]4O[C@@H](C)[C@@H](O)[C@@H](O)[C@@H]4O)[C@H]3NC(C)=O)[C@H]2O)[C@H](O)[C@H]1O)[C@@H](*)O
- GDP [GDP(3−)]: CHEBI:58189; formula C10H12N5O11P2, charge -3; SMILES Nc1nc2c(ncn2[C@@H]2O[C@H](COP(=O)([O-])OP(=O)([O-])[O-])[C@@H](O)[C@H]2O)c(=O)[nH]1
- H(+) [hydron]: CHEBI:15378; formula H, charge 1; SMILES [H+]
Reaction SMILES (left to right): *C(=O)N[C@@H](CO[C@@H]1O[C@H](CO)[C@@H](O[C@@H]2O[C@H](CO)[C@H](O)[C@H](O[C@@H]3O[C@H](CO)[C@@H](O[C@@H]4O[C@H](CO)[C@H](O)[C@H](O)[C@H]4O)[C@H](O)[C@H]3NC(C)=O)[C@H]2O)[C@H](O)[C@H]1O)[C@@H](*)O.C[C@@H]1O[C@H](OP(=O)([O-])OP(=O)([O-])OC[C@H]2O[C@@H](N3/C=N\C4=C3N=C(N)NC4=O)[C@H](O)[C@@H]2O)[C@@H](O)[C@H](O)[C@@H]1O>>*C(=O)N[C@@H](CO[C@@H]1O[C@H](CO)[C@@H](O[C@@H]2O[C@H](CO)[C@H](O)[C@H](O[C@@H]3O[C@H](CO)[C@@H](O[C@@H]4O[C@H](CO)[C@H](O)[C@H](O)[C@H]4O)[C@H](O[C@@H]4O[C@@H](C)[C@@H](O)[C@@H](O)[C@@H]4O)[C@H]3NC(C)=O)[C@H]2O)[C@H](O)[C@H]1O)[C@@H](*)O.NC1=NC2=C(N=CN2[C@@H]2O[C@H](COP(=O)([O-])OP(=O)([O-])[O-])[C@@H](O)[C@H]2O)C(=O)N1.[H+]
Status: approved, chemically balanced.

Enzymes curated in Swiss-Prot (12 proteins, 10 organisms):
- Homo sapiens (Human): FUT5, 4-galactosyl-N-acetylglucosaminide 3-alpha-L-fucosyltransferase FUT5 (Q11128; physiological direction left-to-right; experimental; PMID:7721776, PMID:9737988); FUT9, 4-galactosyl-N-acetylglucosaminide 3-alpha-L-fucosyltransferase 9 (Q9Y231; physiological direction left-to-right; by similarity)
- Mus musculus (Mouse): Fut9, 4-galactosyl-N-acetylglucosaminide 3-alpha-L-fucosyltransferase 9 (O88819; physiological direction left-to-right; experimental; PMID:12626397, PMID:16973732)
- Rattus norvegicus (Rat): Fut9, 4-galactosyl-N-acetylglucosaminide 3-alpha-L-fucosyltransferase 9 (Q99JB3; physiological direction left-to-right; experimental; PMID:11020213, PMID:11675393)
- Bos taurus (Bovine): FUT9, 4-galactosyl-N-acetylglucosaminide 3-alpha-L-fucosyltransferase 9 (Q8HZR2; physiological direction left-to-right; by similarity)
- Canis lupus familiaris (Dog) (Canis familiaris): FUT9, 4-galactosyl-N-acetylglucosaminide 3-alpha-L-fucosyltransferase 9 (Q659L1; physiological direction left-to-right; by similarity)
- Cricetulus griseus (Chinese hamster) (Cricetulus barabensis griseus): FUT9, 4-galactosyl-N-acetylglucosaminide 3-alpha-L-fucosyltransferase 9 (Q9JIG1; physiological direction left-to-right; by similarity)
- Gorilla gorilla gorilla (Western lowland gorilla): FUT5, 4-galactosyl-N-acetylglucosaminide 3-alpha-L-fucosyltransferase FUT5 (Q8HYJ7; physiological direction left-to-right; by similarity)
- Hylobates lar (Lar gibbon) (White-handed gibbon): FUT5, 4-galactosyl-N-acetylglucosaminide 3-alpha-L-fucosyltransferase FUT5 (Q8HYJ3; physiological direction left-to-right; by similarity)
- Pan troglodytes (Chimpanzee): FUT5, 4-galactosyl-N-acetylglucosaminide 3-alpha-L-fucosyltransferase FUT5 (P56433; physiological direction left-to-right; by similarity); FUT9, 4-galactosyl-N-acetylglucosaminide 3-alpha-L-fucosyltransferase 9 (Q659L0; physiological direction left-to-right; by similarity)
- Pongo pygmaeus (Bornean orangutan): FUT5, 4-galactosyl-N-acetylglucosaminide 3-alpha-L-fucosyltransferase FUT5 (Q8HYJ4; physiological direction left-to-right; by similarity)

Literature: PMID:12626397, PMID:7721776

These participants make up RHEA:48376: a neolactoside nLc4Cer + GDP-beta-L-fucose = a neolactoside III(3)-alpha-Fuc-nLc4Cer + GDP + H(+)
General form of 1 reaction(s):
- a neolactoside nLc4Cer(d18:1(4E)) + GDP-beta-L-fucose = a neolactoside III(3)-alpha-Fuc-nLc4Cer(d18:1(4E)) + GDP + H(+) (RHEA:48332)
